MNXR131807: non-reducing end alpha-L-arabinofuranosidase

Reaction: 5-O-a-L-Arabinofuranosyl-L-arabinose (MNXM118285) + H2O (WATER) = 2 aldehydo-L-arabinose (MNXM734859)
Mass and charge balanced.
Compounds:
- 5-O-a-L-Arabinofuranosyl-L-arabinose (MNXM118285; chebi:174692), C10H18O9, charge 0, SMILES OC[C@@H]1O[C@@H](OC[C@@H]2O[C@@H](O)[C@H](O)[C@H]2O)[C@H](O)[C@H]1O
- H2O (WATER; mnx:WATER), H2O, charge 0, SMILES [H]O[H]
- aldehydo-L-arabinose (MNXM734859; chebi:6182), C5H10O5, charge 0, SMILES O=C[C@H](O)[C@@H](O)[C@@H](O)CO
EC numbers: 3.2.1.55 (non-reducing end alpha-L-arabinofuranosidase)

The same reaction in each source database:
- SABIO-RK 13167: H2O + Arabinobiose = 2 L-Arabinose
